Curated chemical-gene interactions, Comparative Toxicogenomics Database
Organism: Homo sapiens

The compound results in increased expression of protein:
- INS (PMID 356601)

The compound results in increased activity of protein:
- REN (PMID 31167)

Effects on cell and tissue processes:
- the compound affects regulation of blood pressure, in Cardiovascular System (PMID 6650595)
- the compound results in decreased regulation of blood pressure, in Cardiovascular System (PMID 4025448)
- the compound results in increased regulation of heart rate, in Heart (PMID 10426643, 31167, 3627630)
- the compound results in increased regulation of heart rate, in Fetus, Heart Ventricles (PMID 18066569)
- the compound results in decreased vasoconstriction, in Cardiovascular System (PMID 3627630)

Compound: Ritodrine (MeSH D012312)
